MNXR164404: reaction in the MetaNetX namespace

Reaction: H(+) (MNXM1) + licodione (MNXM732886) = 2-hydroxyliquiritigenin (MNXM819040)
Mass and charge balanced.
Compounds:
- H(+) (MNXM1; mnx:PROTON), H, charge 1, SMILES [H+]
- licodione (MNXM732886; metacycM:LICODIONE), C15H11O5, charge -1, SMILES O=C(/C=C(\[O-])C1=CC=C(O)C=C1)C1=CC=C(O)C=C1O
- 2-hydroxyliquiritigenin (MNXM819040; chebi:194096), C15H12O5, charge 0, SMILES O=C1CC(O)(C2=CC=C(O)C=C2)OC2=C1C=CC(O)=C2

The same reaction in each source database:
- MetaCyc RXN-19661: 2-hydroxyliquiritigenin <=> licodione + H+
